MNXR198072: reaction in the MetaNetX namespace

Reaction: nitrite + 2-oxo-3-(5-oxofuran-2-ylidene)propanoate = 4-nitro-6-oxohepta-2,4-dienedioate
Mass and charge balanced.
Compounds:
- nitrite (MNXM107; chebi:16301), NO2, charge -1, SMILES O=N[O-]
- 2-oxo-3-(5-oxofuran-2-ylidene)propanoate (MNXM97027; chebi:65081), C7H3O5, charge -1, SMILES O=C1C=C/C(=C/C(=O)C(=O)[O-])O1
- 4-nitro-6-oxohepta-2,4-dienedioate (MNXM1372149; metacycM:CPD-15181), C7H3NO7, charge -2, SMILES O=C([O-])/C=C/C(=C/C(=O)C(=O)[O-])[N+](=O)[O-]

The same reaction in each source database:
- MetaCyc RXN-14254: 4-nitro-6-oxohepta-2,4-dienedioate => 2-oxo-3-(5-oxofuran-2-ylidene)propanoate + nitrite
